Organism: Homo sapiens

Regulation collected from pathway and interaction resources:
- E2F4 (Transcription factor E2F4) regulates transcription of [this gene product] [HTRIdb; PMID 17531812]
- Binding partners, no direction known: GIT1 [HPRD, SPIKE; PMID 16169070, 17145710]; HAP1 [HPRD, SPIKE; PMID 16169070, 17145710]; IMMT [HPRD, SPIKE; PMID 16169070, 17145710]; PFN2 [HPRD, SPIKE; PMID 16169070, 17145710]

Intercellular roles and location: intracellular

Target: CFAP263
Identifier: Q9H0I3
Protein name: Cilia- and flagella-associated protein 263